# OCA2
Organism: Homo sapiens
Identifier: Q04671
Protein name: P protein

Regulation collected from pathway and interaction resources:
1. Signalling regulators without a cited paper, each inhibits OCA2: HERC2 [Wang]
2. HLTF (DNA-dependent ATPase/E3 ubiquitin-protein ligase HLTF) induces transcription of OCA2 [TRRUST; PMID 22234890]
3. LEF1 (Lymphoid enhancer-binding factor 1) induces transcription of OCA2 [SIGNOR, TRRUST, DoRothEA confidence D; PMID 22234890]
4. MITF (Microphthalmia-associated transcription factor) induces transcription of OCA2 [ExTRI, PAZAR, SIGNOR, TRRUST, DoRothEA confidence A; PMID 22234890]
5. MYC (Myc proto-oncogene protein) induces transcription of OCA2 [DoRothEA-A, ENCODE-proximal, HTRI, HTRIdb, RegNetwork, TRED, DoRothEA confidence A; PMID 12695333]
6. TBX2 (T-box transcription factor TBX2) represses transcription of OCA2 [GOA; PMID 26971330]
7. Transcription factors without a cited paper, each regulates transcription of OCA2: E2F1 [PAZAR, RegNetwork, TRED, DoRothEA confidence A]

Intercellular roles and location: intracellular, transmembrane